# TGFb
Organism: Homo sapiens
Source: CellChatDB complex, pathway

Members (16):
1. BAMBI, DCN, EMILIN1, FMOD, FST, INHBA, INHBB, INHBC, INHBE, LEFTY1, LEFTY2, LTBP1, TGFB1, TGFB2, TGFB3, THBS1